Curated chemical-gene interactions, Comparative Toxicogenomics Database
Organism: Homo sapiens

Effects on cell and tissue processes:
- the compound inhibits the reaction [Niclosamide results in increased positive regulation of phosphatidylserine exposure on apoptotic cell surface], in HCT116 Cells (PMID 30258081)
- the compound inhibits the reaction [Niclosamide results in increased positive regulation of release of cytochrome c from mitochondria], in HCT116 Cells (PMID 30258081)

Compound: pyrrophenone (MeSH C455981)
